Reaction: Cellulose + H2O <=> Cellulose + Cellodextrin
KEGG reaction R11307

Equation:
Cellulose + H2O <=> Cellulose + Cellodextrin

Compounds:
* H2O (C00001, H2O)
* Cellulose (C00760, (C6H10O5)n)
* Cellodextrin (C01898, H2O(C6H10O5)n)

Pathways:
* Starch and sucrose metabolism (map00500)
* Metabolic pathways (map01100)

Enzymes:
* cellulase (EC 3.2.1.4)

Orthologs:
* endoglucanase (K01179): Arabidopsis CEL2, CEL5, GH9B6, GH9C1, GH9C2, KOR2, GH9B1, CEL3, GH9B9, GH9B10, GH9B11, GH9B12, GH9A4, GH9B13, GH9C3, GH9A3, GH9B16, GH9B17, GH9B18, GH9A1
* cellulase (CELB, K19357)
